Participants:
- tetradecanoyl-CoA [myristoyl-CoA(4−)]: CHEBI:57385; formula C35H58N7O17P3S, charge -4; SMILES CCCCCCCCCCCCCC(=O)SCCNC(=O)CCNC(=O)[C@H](O)C(C)(C)COP(=O)([O-])OP(=O)([O-])OC[C@H]1O[C@@H](n2cnc3c(N)ncnc32)[C@H](O)[C@@H]1OP(=O)([O-])[O-]
- H2O [water]: CHEBI:15377; formula H2O, charge 0; SMILES O
- tetradecanoate: CHEBI:30807; formula C14H27O2, charge -1; SMILES CCCCCCCCCCCCCC(=O)[O-]
- CoA [coenzyme A(4−)]: CHEBI:57287; formula C21H32N7O16P3S, charge -4; SMILES CC(C)(COP(=O)([O-])OP(=O)([O-])OC[C@H]1O[C@@H](n2cnc3c(N)ncnc32)[C@H](O)[C@@H]1OP(=O)([O-])[O-])[C@@H](O)C(=O)NCCC(=O)NCCS
- H(+) [hydron]: CHEBI:15378; formula H, charge 1; SMILES [H+]
Reaction SMILES (left to right): CCCCCCCCCCCCCC(=O)SCCNC(=O)CCNC(=O)[C@H](O)C(C)(C)COP(=O)([O-])OP(=O)([O-])OC[C@H]1O[C@@H](N2C=NC3=C2N=CN=C3N)[C@H](O)[C@@H]1OP(=O)([O-])[O-].[H]O[H]>>CCCCCCCCCCCCCC(=O)[O-].CC(C)(COP(=O)([O-])OP(=O)([O-])OC[C@H]1O[C@@H](N2C=NC3=C2N=CN=C3N)[C@H](O)[C@@H]1OP(=O)([O-])[O-])[C@@H](O)C(=O)NCCC(=O)NCCS.[H+]
Status: approved, chemically balanced.

Enzymes curated in Swiss-Prot (51 proteins, 11 organisms):
- Arabidopsis thaliana (Mouse-ear cress): ACH2, Acyl-CoA hydrolase 2 (F4HU51; physiological direction left-to-right; experimental; PMID:14660652)
- Escherichia coli (strain K12): tesA, Thioesterase 1/protease 1/lysophospholipase L1 (P0ADA1; physiological direction left-to-right; experimental; PMID:4554913); tesB, Acyl-CoA thioesterase 2 (P0AGG2; physiological direction left-to-right; experimental; PMID:18702504, PMID:24271180); fadM, Long-chain acyl-CoA thioesterase FadM (P77712; physiological direction left-to-right; experimental; PMID:18576672)
- Homo sapiens (Human): ACOT7, Cytosolic acyl coenzyme A thioester hydrolase (O00154; physiological direction left-to-right; by similarity); ACOT8, Acyl-coenzyme A thioesterase 8 (O14734; physiological direction left-to-right; experimental; PMID:10944470, PMID:9153233, PMID:9299485); ACAA2, 3-ketoacyl-CoA thiolase, mitochondrial (P42765; physiological direction left-to-right; experimental; PMID:25478839); ACOT2, Acyl-coenzyme A thioesterase 2, mitochondrial (P49753; physiological direction left-to-right; experimental; PMID:10944470, PMID:16940157); BAAT, Bile acid-CoA:amino acid N-acyltransferase (Q14032; physiological direction left-to-right; experimental; PMID:12810727); THEM4, Acyl-coenzyme A thioesterase THEM4 (Q5T1C6; physiological direction left-to-right; experimental; PMID:19453107); MBLAC2, Acyl-coenzyme A thioesterase MBLAC2 (Q68D91; physiological direction left-to-right; experimental; PMID:33219126); ACOT1, Acyl-coenzyme A thioesterase 1 (Q86TX2; physiological direction left-to-right; experimental; PMID:16940157); THEM5, Acyl-coenzyme A thioesterase THEM5 (Q8N1Q8; physiological direction left-to-right; experimental; PMID:22586271); ACOT4, Peroxisomal succinyl-coenzyme A thioesterase (Q8N9L9; physiological direction left-to-right; experimental; PMID:16940157); ACOT11, Acyl-coenzyme A thioesterase 11 (Q8WXI4; physiological direction left-to-right; experimental; PMID:22897136); ACOT13, Acyl-coenzyme A thioesterase 13 (Q9NPJ3; physiological direction left-to-right; experimental; PMID:19170545); OLAH, S-acyl fatty acid synthase thioesterase, medium chain (Q9NV23; physiological direction left-to-right; by similarity); ACOT9, Acyl-coenzyme A thioesterase 9, mitochondrial (Q9Y305; physiological direction left-to-right; by similarity)
- Mus musculus (Mouse): Acot1, Acyl-coenzyme A thioesterase 1 (O55137; physiological direction left-to-right; experimental; PMID:11694534); Acot8, Acyl-coenzyme A thioesterase 8 (P58137; physiological direction left-to-right; experimental; PMID:11673457); Them4, Acyl-coenzyme A thioesterase THEM4 (Q3UUI3; physiological direction left-to-right; by similarity); Acot5, Acyl-coenzyme A thioesterase 5 (Q6Q2Z6; physiological direction left-to-right; experimental; PMID:15007068, PMID:16940157); Mblac2, Acyl-coenzyme A thioesterase MBLAC2 (Q8BL86; physiological direction left-to-right; by similarity); Acaa2, 3-ketoacyl-CoA thiolase, mitochondrial (Q8BWT1; physiological direction left-to-right; by similarity); Olah, S-acyl fatty acid synthase thioesterase, medium chain (Q8R197; physiological direction left-to-right; by similarity); Acot11, Acyl-coenzyme A thioesterase 11 (Q8VHQ9; physiological direction left-to-right; by similarity); Acot7, Cytosolic acyl coenzyme A thioester hydrolase (Q91V12; physiological direction left-to-right; by similarity); Baat, Bile acid-CoA:amino acid N-acyltransferase (Q91X34; physiological direction left-to-right; by similarity); Them5, Acyl-coenzyme A thioesterase THEM5 (Q9CQJ0; physiological direction left-to-right; by similarity); Acot13, Acyl-coenzyme A thioesterase 13 (Q9CQR4; physiological direction left-to-right; experimental; PMID:19405909); Acot3, Acyl-coenzyme A thioesterase 3 (Q9QYR7; physiological direction left-to-right; experimental; PMID:15007068, PMID:16940157); Acot2, Acyl-coenzyme A thioesterase 2, mitochondrial (Q9QYR9; physiological direction left-to-right; experimental; PMID:25114170); Acot9, Acyl-coenzyme A thioesterase 9, mitochondrial (Q9R0X4; physiological direction left-to-right; experimental; PMID:10383425, PMID:23864032)
- Rattus norvegicus (Rat): Acot2, Acyl-coenzyme A thioesterase 2, mitochondrial (O55171; physiological direction left-to-right; experimental; PMID:7744868); Acot1, Acyl-coenzyme A thioesterase 1 (O88267; physiological direction left-to-right; experimental; PMID:7906114); Olah, S-acyl fatty acid synthase thioesterase, medium chain (P08635; physiological direction left-to-right; experimental; PMID:8446599); Acaa2, 3-ketoacyl-CoA thiolase, mitochondrial (P13437; physiological direction left-to-right; by similarity); Them4, Acyl-coenzyme A thioesterase THEM4 (Q566R0; physiological direction left-to-right; by similarity); Baat, Bile acid-CoA:amino acid N-acyltransferase (Q63276; physiological direction left-to-right; by similarity); Acot7, Cytosolic acyl coenzyme A thioester hydrolase (Q64559; physiological direction left-to-right; experimental; PMID:7906114); Acot8, Acyl-coenzyme A thioesterase 8 (Q8VHK0; physiological direction left-to-right; experimental; PMID:11785945)
- Bos taurus (Bovine): THEM4, Acyl-coenzyme A thioesterase THEM4 (A1A4L1; physiological direction left-to-right; by similarity); MBLAC2, Acyl-coenzyme A thioesterase MBLAC2 (A5PJT0; physiological direction left-to-right; by similarity); ACOT9, Acyl-coenzyme A thioesterase 9, mitochondrial (Q3SWX2; physiological direction left-to-right; by similarity); ACAA2, 3-ketoacyl-CoA thiolase, mitochondrial (Q3T0R7; physiological direction left-to-right; by similarity)
- Escherichia coli O157:H7: tesB, Acyl-CoA thioesterase 2 (P0AGG3; physiological direction left-to-right; by similarity)
- Escherichia coli O6:H1 (strain CFT073 / ATCC 700928 / UPEC): tesA, Thioesterase 1/protease 1/lysophospholipase L1 (P0ADA2; physiological direction left-to-right; by similarity)
- Gallus gallus (Chicken): MBLAC2, Acyl-coenzyme A thioesterase MBLAC2 (Q5F336; physiological direction left-to-right; by similarity)
- Pongo abelii (Sumatran orangutan) (Pongo pygmaeus abelii): ACOT13, Acyl-coenzyme A thioesterase 13 (Q5R833; physiological direction left-to-right; by similarity); ACAA2, 3-ketoacyl-CoA thiolase, mitochondrial (Q5RES5; physiological direction left-to-right; by similarity)
- Xenopus laevis (African clawed frog): them4, Acyl-coenzyme A thioesterase THEM4 (Q6GLK2; physiological direction left-to-right; by similarity)

Literature: PMID:22897136, PMID:24271180, PMID:16940157, PMID:18576672, PMID:4554913, PMID:9163348, PMID:7906114, PMID:19453107, PMID:22586271, PMID:8446599, PMID:11673457, PMID:12810727

These participants make up RHEA:40119: tetradecanoyl-CoA + H2O = tetradecanoate + CoA + H(+)
Gene Ontology function: GO:0052816 long-chain fatty acyl-CoA hydrolase activity
Cross-references: MetaCyc RXN-9626
Specific form of: a long-chain fatty acyl-CoA + H2O = a long-chain fatty acid + CoA + H(+) (RHEA:67680)
